Tcrd-V5 (MGI:MGI:98619)
Organism: Mus musculus
Type: Gene Ontology causal activity model

Annotated activities:
- Tcrd-V5 has MHC protein binding [PMID 11034374]
- Tcrd-V5 has peptide antigen binding [PMID 11034374]